MNXR129839: reaction in the MetaNetX namespace

Reaction: Met-Phe + H2O = L-methionine + L-phenylalanine
Mass and charge balanced.
EC numbers: 3.4.13

The same reaction in each source database:
- SABIO-RK 10570: H2O + Met-Phe = Methionine + Phenylalanine
